Straboviridae intron-like DNA endonuclease
KEGG ortholog K27721

## Functional classification
- KEGG Orthology (KO) > Not Included in Pathway or Brite > Unclassified: genetic information processing > Viral proteins
